Sarcoglycan complex  (Sarcoglycan complex)
Signalling relations curated in SPIKE. Organism: Homo sapiens.

- Complex with members: SGCA, SGCE, SGCZ, SGCG, SGCD, SGCB